# CIT1, citrate (Si)-synthase CIT1 (Saccharomyces cerevisiae S288c)

Lipid-related gene in the LIPID MAPS Proteome Database (LMP006998). Gene ID 855732. UniProt P00890.

Synonyms: LYS6
EC Number: 2.3.3.16
Catalytic Activity: Acetyl-CoA + H(2)O + oxaloacetate = citrate + CoA
Catalytic Activity: Acetyl-CoA + H(2)O + oxaloacetate = citrate + CoA. {ECO:0000255 PROSITE-ProRule:PRU10117}.
Pathway: Carbohydrate metabolism; tricarboxylic acid cycle; isocitrate from oxaloacetate: step 1/2.
Similarity: Belongs to the citrate synthase family
Similarity: Belongs to the citrate synthase family. {ECO:0000305}.
Subcellular Location: Mitochondrion matrix .
Subcellular Location: Mitochondrion matrix {ECO:0000269 PubMed:11502169}.
KEGG pathways: 2-Oxocarboxylic acid metabolism; Biosynthesis of amino acids; Biosynthesis of secondary metabolites; Carbon metabolism; Citrate cycle, first carbon oxidation, oxaloacetate => 2-oxoglutarate; Citrate cycle (TCA cycle); Citrate cycle (TCA cycle, Krebs cycle); Glyoxylate and dicarboxylate metabolism; Glyoxylate cycle; Metabolic pathways
BioCyc pathways: Y-YEASTTCA cycle, aerobic respiration
Reactome pathways: Citric acid cycle (TCA cycle); Metabolism; Pyruvate metabolism and Citric Acid (TCA) cycle; The citric acid (TCA) cycle and respiratory electron transport
GO function: citrate (Si)-synthase activity (IDA)
GO process: acetyl-CoA catabolic process (IDA); cellular carbohydrate metabolic process (IEA); citrate metabolic process (TAS); glutamate biosynthetic process (TAS); tricarboxylic acid cycle (TAS)
GO component: cytosol (TAS); mitochondrial intermembrane space (TAS); mitochondrion (IDA)
Domains: Citrate synthase active site; Citrate synthase, eukaryotic; Citrate synthase-like; Citrate synthase-like, core; Citrate synthase-like, large alpha subdomain